Hmgcr, 3-hydroxy-3-methylglutaryl-CoA reductase (Rattus norvegicus)
============================================================

Lipid-related gene in the LIPID MAPS Proteome Database (LMP012544). Gene ID 25675. UniProt P51639.

Synonyms: 3H3M;
Alternate names: 3-hydroxy-3-methylglutaryl-coenzyme A reductase; HMG-CoA reductase;
Map Location: 2q12
EC Number: 1.1.1.34;
Summary: enzyme involved in mevalonate synthesis [RGD, Feb 2006]
Catalytic Activity: (R)-mevalonate + CoA + 2 NADP(+) = (S)-3- hydroxy-3-methylglutaryl-CoA + 2 NADPH. {ECO:0000255 PROSITE- ProRule:PRU10003}.
Enzyme Regulation: Regulated by a negative feedback mechanism through sterols and non-sterol metabolites derived from mevalonate.
Function: Transmembrane glycoprotein that is the rate-limiting enzyme in cholesterol biosynthesis as well as in the biosynthesis of nonsterol isoprenoids that are essential for normal cell function including ubiquinone and geranylgeranyl proteins.
Pathway: Metabolic intermediate biosynthesis; (R)-mevalonate biosynthesis; (R)-mevalonate from acetyl-CoA: step 3/3.
Ptm: N-glycosylated. Deglycosylated by NGLY1 on release from the endoplasmic reticulum (ER) in a sterol-mediated manner
Ptm: Undergoes sterol-mediated ubiquitination and ER-association degradation (ERAD). Accumulation of sterols in the endoplasmic reticulum (ER) membrane, triggers binding of the reductase to the ER membrane protein INSIG1. This INSIG binding leads to the recruitment of the ubiquitin ligase, AMFR/gp78, initiating ubiquitination of the reductase. The ubiquitinated reductase is then extracted from the ER membrane and delivered to cytosolic 26S proteosomes by a mechanism probably mediated by the ATPase Valosin-containing protein VCP/p97. Lys-248 is the main site of ubiquitination. Ubiquitination is enhanced by the presence of a geranylgeranylated protein (By similarity)
Similarity: Belongs to the HMG-CoA reductase family
Similarity: Contains 1 SSD (sterol-sensing) domain
Subcellular Location: Endoplasmic reticulum membrane; Multi-pass membrane protein.
Subunit: Homodimer. Interacts with INSIG1 (via its SSD); the interaction, accelerated by sterols, leads to the recruitment of HMGCR to AMFR/gp78 for its ubiquitination by the sterol-mediated ERAD pathway. Interacts with UBIAD1 (By similarity)
KEGG pathways: AMPK signaling pathway; Bile secretion; C5 isoprenoid biosynthesis, mevalonate pathway; Metabolic pathways; Terpenoid backbone biosynthesis
Reactome pathways: Activation of gene expression by SREBF (SREBP); Cholesterol biosynthesis; Fatty acid, triacylglycerol, and ketone body metabolism; Metabolism; Metabolism of lipids and lipoproteins; PPARA activates gene expression; Regulation of cholesterol biosynthesis by SREBP (SREBF); Regulation of lipid metabolism by Peroxisome proliferator-activated receptor alpha (PPARalpha)
GO function: NADPH binding (IEA); hydroxymethylglutaryl-CoA reductase (NADPH) activity (IEA); hydroxymethylglutaryl-CoA reductase activity (IDA); protein homodimerization activity (IDA); protein phosphatase 2A binding (IPI)
GO process: aging (IEP); cholesterol biosynthetic process (IDA); coenzyme A metabolic process (IEA); farnesyl diphosphate biosynthetic process, mevalonate pathway (TAS); isoprenoid biosynthetic process (IDA); myoblast differentiation (IEP); negative regulation of MAP kinase activity (IEA); negative regulation of apoptotic process (IMP); negative regulation of insulin secretion involved in cellular response to glucose stimulus (IMP); negative regulation of striated muscle cell apoptotic process (IMP); negative regulation of vasodilation (IMP); negative regulation of wound healing (IMP); positive regulation of ERK1 and ERK2 cascade (IMP); positive regulation of cardiac muscle cell apoptotic process (IMP); positive regulation of cell proliferation (IMP); positive regulation of skeletal muscle tissue development (IMP); positive regulation of smooth muscle cell proliferation (IMP); positive regulation of stress-activated MAPK cascade (IMP); protein tetramerization (IEA); response to ethanol (IEP); response to nutrient (IEP); ubiquinone metabolic process (IMP); visual learning (IEA)
GO component: endoplasmic reticulum membrane (IEA); integral component of membrane (IEA); intracellular membrane-bounded organelle (IDA); peroxisomal membrane (IEA)
Domains: Hydroxymethylglutaryl-CoA reductase, N-terminal; Hydroxymethylglutaryl-CoA reductase, class I/II; Hydroxymethylglutaryl-CoA reductase, class I/II, NAD/NADP-binding domain; Hydroxymethylglutaryl-CoA reductase, class I/II, catalytic domain; Hydroxymethylglutaryl-CoA reductase, class I/II, conserved site; Hydroxymethylglutaryl-CoA reductase, class I/II, substrate-binding domain; Hydroxymethylglutaryl-CoA reductase, eukaryotic/arcaheal type; Hydroxymethylglutaryl-CoA reductase, metazoan; Sterol-sensing domain